EC 1.8.5.1: glutathione dehydrogenase (ascorbate) (BRENDA) (part 4 of 7)
Reaction: 2 glutathione +
Variants in Oryza sativa Japonica Group: K20A (inactive) [Do 2016]; K47A (the mutant shows about wild type activity) [Do 2016]; K8A (the mutation significantly reduces the enzymatic activity) [Do 2016]; site-directed mutagenesis of the catalytic cysteine abolishes DHAR activity. Despite only a small increase in ascorbate content, transgenic Arabidopsis thaliana expressing OsDHAR are more tolerant to salt stress than control plants. Even small changes in DHAR activity may improve tolerance to some environmental stresses [Ding 2020]
Subunits in Oryza sativa Japonica Group: x * 24000, SDS-PAGE [Do 2014]; x * 23000, SDS-PAGE [Do 2016]; monomer (DHARs have a monomeric state that is unlike most GSTs. The enzyme consists of two domains. The N-terminal domain contains residues responsible for GSH binding (the G-site), which is structurally similar to, and has evolved from, the thioredoxin fold, whilst the C-terminal alpha-helical domain provides the majority of the binding site for the hydrophobic substrate (the H-site)) [Ding 2020]
pI in Oryza sativa Japonica Group: 5.8 (calculated from amino acid sequence) [Do 2014]
Thermal stability in Oryza sativa Japonica Group: 30-60 °C (the enzyme retains more than 80% activity between 30 and 60°C for 20 min) [Do 2016]
Crystal structure in Oryza sativa Japonica Group: sitting drop vapor diffusion method, using 0.15 M potassium bromide, 30% (w/v) PEG MME 2000 [Do 2014]; native, ascorbate-bound, and glutathione-bound enzyme forms, hanging drop vapor diffusion method, using 0.15 M potassium bromide and 30% (w/v) PEG MME 2000 [Do 2016]; the structure of the enzyme in complex with GSH and calcium, PDB ID 5D9X and determined at 1.68 A resolution, is analyzed [Choudhury 2021]; isozyme OsDHAR1, X-ray diffraction structure determination and analysis [Ding 2020]
Cloning in Oryza sativa Japonica Group: expressed in Escherichia coli NiCo21 (DE3) cells [Do 2014]; expressed in Escherichia coli BL21 cells [Kim 2014]; expressed in Escherichia coli NiCo21(DE3) cells [Do 2016]; isozyme DHAR1, recombinant expression in Arabidopsis thaliana leaves resulting in increased salt tolerance. Recombinant expression in Zea mays kernels results in improved nutrition value of grain. Recombinant expression in tobacco leaves recults in decreased GSH/GSSG and increased salt and chilling tolerance. Recombinant overexpression in rice plants results in increased grain yield and biomass, as well as in increased paraquat and salt tolerance [Ding 2020]
Purification in Oryza sativa Japonica Group: Ni-NTA resin column chromatography [Do 2014]; Ni-NTA column chromatography and Superdex 200 gel filtration [Do 2016]
Names used in Oryza sativa Japonica Group: dehydroascorbate reductase [Do 2014, Do 2016, Choudhury 2021, Ding 2020]; DHAR [Do 2014, Do 2016, Choudhury 2021, Ding 2020]; DHAR1 [Kim 2014, Choudhury 2021]; glutathione dehydroascorbate reductase [Kim 2014]; OsDHAR [Choudhury 2021, Ding 2020]; DHA reductase [Ding 2020]; OsDHAR1 [Ding 2020]

Protein in Actinidia chinensis: cultivar Hongyang [Liu 2016]; studied in [Ding 2020]
Reaction and mechanism in Actinidia chinensis: 2 glutathione + dehydroascorbate = glutathione disulfide + ascorbate (the reaction of DHAR proceeds by a bi-uni-uni-uniping-pong enzymatic mechanism. In step 1, the DHA molecule is bound to the catalytic cysteine residue of the reduced form of DHAR (DHAR-S-) and is reduced to ascorbate. This reduction involves nucleophilic attack by the catalytic cysteine residue and the formation of cysteine sulfenic acid (sulfenylated DHAR, DHAR-SOH). In step 2, the reactive sulfenic acid at the catalytic cysteine residue reacts with GSH bound at the G-site and generates the mixed disulfide (DHAR-S-SG). Subsequently, the second GSH molecule binds to the H-site and may be de-protonated to GS-. Then, the GSH bound with the catalytic cysteine residue is removed by the nucleophilic attack of GS- at the H-site. As a result, a catalytic cysteine residue is reduced and one molecule of glutathione disulfide (GSSG) is released (step 3). Unlike most other GSTs, DHARs have an active-site cysteine in place of serine, and rather than stabilizing the thiolate anion of GSH (GS-), this change confers the capacity for reversible disulfide bond formation with GSH as part of the catalytic mechanism) [Ding 2020]
Natural substrates and products in Actinidia chinensis: glutathione + dehydroascorbate -> glutathione disulfide + ascorbate [Liu 2016]; 2 glutathione + dehydroascorbate -> glutathione disulfide + ascorbate [Ding 2020]
Substrates and products in Actinidia chinensis: while the reduction of dehydroascorbate (DHA) to ascorbate can occur chemically at significant rates, DHAR is able to accelerate the reaction, in both cases reduced glutathione (GSH) is used as the reductant [Ding 2020]
KM in Actinidia chinensis: 0.07 mM for dehydroascorbate (isoform DHAR2, at pH 7.8 and 25°C) [Liu 2016]; 0.11 mM for dehydroascorbate (isoform DHAR1, at pH 7.8 and 25°C) [Liu 2016]; 1.27 mM for glutathione (isoform DHAR1, at pH 7.8 and 25°C) [Liu 2016]; 2.22 mM for glutathione (isoform DHAR2, at pH 7.8 and 25°C) [Liu 2016]; the chloroplastic DHAR of kiwifruit shows higher affinity for DHA than the cytosolic DHAR, while the affinity for GSH of the cytosolic isoform is higher than that of the chloroplastic isoform [Ding 2020]; 0.07 mM for dehydroascorbate (pH and temperature not specified in the publication, plastidic isozyme DHAR2) [Ding 2020]; 0.11 mM for dehydroascorbate (pH and temperature not specified in the publication, cytosolic isozyme DHAR1) [Ding 2020]; 1.27 mM for glutathione (pH and temperature not specified in the publication, cytosolic isozyme DHAR1) [Ding 2020]; 2.22 mM for glutathione (pH and temperature not specified in the publication, plastidic isozyme DHAR2) [Ding 2020]
kcat in Actinidia chinensis: 0.00002 s-1 for dehydroascorbate (pH and temperature not specified in the publication, cytosolic isozyme DHAR1) [Ding 2020]; 0.00002 s-1 for dehydroascorbate (pH and temperature not specified in the publication, plastidic isozyme DHAR2) [Ding 2020]; 0.00003 s-1 for glutathione (pH and temperature not specified in the publication, cytosolic isozyme DHAR1) [Ding 2020]; 0.00003 s-1 for glutathione (pH and temperature not specified in the publication, plastidic isozyme DHAR2) [Ding 2020]
Function in Actinidia chinensis: evolution (DHA reductase (DHAR) belongs to the glutathione S-transferase (GST) superfamily. Unlike most other GSTs, DHARs have an active-site cysteine in place of serine, and rather than stabilizing the thiolate anion of GSH (GS-), this change confers the capacity for reversible disulfide bond formation with GSH as part of the catalytic mechanism) [Ding 2020]; malfunction (site-directed mutagenesis of the catalytic cysteine abolishes DHAR activity) [Ding 2020]; metabolism (the ascorbate-glutathione pathway is recognized to be a key player in H2O2 metabolism, in which reduced glutathione (GSH) regenerates ascorbate by reducing dehydroascorbate (DHA), either chemically or via DHA reductase (DHAR). Importance of DHAR in coupling the ascorbate and glutathione pools with H2O2 metabolism, together with its functions in plant defense, growth, and development. The ascorbate-glutathione (or Foyer-Halliwell-Asada) pathway plays a central role in H2O2 detoxification in plants and operates in the cytosol, chloroplasts, mitochondria and peroxisomes. Although GSH oxidation is potentially mediated by some glutathione-transferases (GSTs) and peroxiredoxins (PRXs), DHAR is identified as being a key player in ensuring GSH oxidation during oxidative stress) [Ding 2020]; physiological function (pivotal function of dehydroascorbate reductase in glutathione homeostasis in plants. DHAR is important in maintaining the ascorbate pool and its redox state. Although some GSTs and peroxiredoxins may contribute to GSH oxidation, analysis of Arabidopsis dhar mutants has identified the key role of DHAR in coupling H2O2 to GSH oxidation. The enzyme has important roles in ascorbate regeneration and in responses to environmental stress. The enzyme is important in coupling the ascorbate and glutathione pools with H2O2 metabolism) [Ding 2020]
Localisation in Actinidia chinensis: chloroplast (isoform DHAR1) [Liu 2016]; cytosol (isoform DHAR1) [Liu 2016]; chloroplast (isozyme DHAR2) [Ding 2020]; cytosol (isozyme DHAR1) [Ding 2020]; isozymes can occur in chloroplast, mitochondrion, cytosol, and peroxisome. DHA generated in cellular compartments lacking DHAR may be transported to the cytosol for re-reduction through plasma membrane carriers [Ding 2020]
Source tissue in Actinidia chinensis: leaf [Liu 2016]
Variants in Actinidia chinensis: site-directed mutagenesis of the catalytic cysteine abolishes DHAR activity [Ding 2020]
Subunits in Actinidia chinensis: x * 28000, isoform DHAR1, SDS-PAGE [Liu 2016]; x * 32000, isoform DHAR2, SDS-PAGE [Liu 2016]; the enzyme consists of two domains. The N-terminal domain contains residues responsible for GSH binding (the G-site), which is structurally similar to, and has evolved from, the thioredoxin fold, whilst the C-terminal alpha-helical domain provides the majority of the binding site for the hydrophobic substrate (the H-site) [Ding 2020]
pH optimum in Actinidia chinensis: 7 [Liu 2016]
pH range in Actinidia chinensis: 6-10 (isoforms DHAR1 and DHAR2 retain more than 80% of their maximum enzymatic activities at pH values between 6.0 and 10.0, respectively) [Liu 2016]
Thermal stability in Actinidia chinensis: 35-55 °C (when preincubated at 35°C for 15 min, the enzyme activity is almost unaffected but begins to decrease when the temperature sets above 40°C. Isoform DHAR1 and DHAR2 still retain 61 and 73% of their initial activity when pre-incubated at 55°C for 15 min) [Liu 2016]
Cloning in Actinidia chinensis: expressed in Escherichia coli BL21(DE3) cells, Arabidopsis thaliana, and Nicotiana benthamiana [Liu 2016]
Purification in Actinidia chinensis: Ni-NTA column chromatography [Liu 2016]
Names used in Actinidia chinensis: dehydroascorbate reductase [Liu 2016, Ding 2020]; DHAR1 (isoform) [Liu 2016]; DHAR2 (isoform) [Liu 2016]; DHA reductase [Ding 2020]; DHAR [Ding 2020]; DHAR1 [Ding 2020]; DHAR2 [Ding 2020]

Protein in Pinus bungeana: B2ZHM6 [Yang 2009, Ding 2020]
Reaction and mechanism in Pinus bungeana: 2 glutathione + dehydroascorbate = glutathione disulfide + ascorbate (the reaction of DHAR proceeds by a bi-uni-uni-uniping-pong enzymatic mechanism. In step 1, the DHA molecule is bound to the catalytic cysteine residue of the reduced form of DHAR (DHAR-S-) and is reduced to ascorbate. This reduction involves nucleophilic attack by the catalytic cysteine residue and the formation of cysteine sulfenic acid (sulfenylated DHAR, DHAR-SOH). In step 2, the reactive sulfenic acid at the catalytic cysteine residue reacts with GSH bound at the G-site and generates the mixed disulfide (DHAR-S-SG). Subsequently, the second GSH molecule binds to the H-site and may be de-protonated to GS-. Then, the GSH bound with the catalytic cysteine residue is removed by the nucleophilic attack of GS- at the H-site. As a result, a catalytic cysteine residue is reduced and one molecule of glutathione disulfide (GSSG) is released (step 3). Unlike most other GSTs, DHARs have an active-site cysteine in place of serine, and rather than stabilizing the thiolate anion of GSH (GS-), this change confers the capacity for reversible disulfide bond formation with GSH as part of the catalytic mechanism) [Ding 2020]
Natural substrates and products in Pinus bungeana: 2 glutathione + dehydroascorbate -> glutathione disulfide + ascorbate [Ding 2020]
Substrates and products in Pinus bungeana: glutathione + dehydroascorbate -> glutathione disulfide + ascorbate [Yang 2009]; while the reduction of dehydroascorbate (DHA) to ascorbate can occur chemically at significant rates, DHAR is able to accelerate the reaction, in both cases reduced glutathione (GSH) is used as the reductant [Ding 2020]
KM in Pinus bungeana: 0.08 mM for dehydroascorbate (Vmax: 34.12 micromol/min/mg) [Yang 2009]; 1.03 mM for glutathione (Vmax: 136.20 micromol/min/mg) [Yang 2009]; 0.08 mM for dehydroascorbate (pH and temperature not specified in the publication, cytosolic isozyme) [Ding 2020]; 1.03 mM for glutathione (pH and temperature not specified in the publication, cytosolic isozyme) [Ding 2020]
kcat in Pinus bungeana: 10.15 s-1 for dehydroascorbate [Yang 2009]; 40.53 s-1 for glutathione [Yang 2009]; 0.00001 s-1 for dehydroascorbate (pH and temperature not specified in the publication, cytosolic isozyme) [Ding 2020]; 0.00004 s-1 for glutathione (pH and temperature not specified in the publication, cytosolic isozyme) [Ding 2020]
kcat/KM in Pinus bungeana: 39.34 mM-1 s-1 for glutathione [Yang 2009]; 126.9 mM-1 s-1 for dehydroascorbate [Yang 2009]; 0.000039 mM-1 s-1 for glutathione (pH and temperature not specified in the publication, cytosolic isozyme) [Ding 2020]; 0.000125 mM-1 s-1 for dehydroascorbate (pH and temperature not specified in the publication, cytosolic isozyme) [Ding 2020]
Specific activity in Pinus bungeana: 19.84 µmol/min/mg [Yang 2009]
Function in Pinus bungeana: evolution (DHA reductase (DHAR) belongs to the glutathione S-transferase (GST) superfamily. Unlike most other GSTs, DHARs have an active-site cysteine in place of serine, and rather than stabilizing the thiolate anion of GSH (GS-), this change confers the capacity for reversible disulfide bond formation with GSH as part of the catalytic mechanism) [Ding 2020]; malfunction (site-directed mutagenesis of the catalytic cysteine abolishes DHAR activity) [Ding 2020]; metabolism (the ascorbate-glutathione pathway is recognized to be a key player in H2O2 metabolism, in which reduced glutathione (GSH) regenerates ascorbate by reducing dehydroascorbate (DHA), either chemically or via DHA reductase (DHAR). Importance of DHAR in coupling the ascorbate and glutathione pools with H2O2 metabolism, together with its functions in plant defense, growth, and development. The ascorbate-glutathione (or Foyer-Halliwell-Asada) pathway plays a central role in H2O2 detoxification in plants and operates in the cytosol, chloroplasts, mitochondria and peroxisomes. Although GSH oxidation is potentially mediated by some glutathione-transferases (GSTs) and peroxiredoxins (PRXs), DHAR is identified as being a key player in ensuring GSH oxidation during oxidative stress) [Ding 2020]; DHARs have a monomeric state that is unlike most GSTs [Ding 2020]; physiological function (pivotal function of dehydroascorbate reductase in glutathione homeostasis in plants. DHAR is important in maintaining the ascorbate pool and its redox state. Although some GSTs and peroxiredoxins may contribute to GSH oxidation, analysis of Arabidopsis dhar mutants has identified the key role of DHAR in coupling H2O2 to GSH oxidation. The enzyme has important roles in ascorbate regeneration and in responses to environmental stress. The enzyme is important in coupling the ascorbate and glutathione pools with H2O2 metabolism) [Ding 2020]
Localisation in Pinus bungeana: cytosol [Ding 2020]; isozymes can occur in chloroplast, mitochondrion, cytosol, and peroxisome. DHA generated in cellular compartments lacking DHAR may be transported to the cytosol for re-reduction through plasma membrane carriers [Ding 2020]
Source tissue in Pinus bungeana: RT-PCR reveals that the PbDHAR is a constitutive expression gene in Pinus bungeana [Yang 2009]; needle [Yang 2009]; phloem [Yang 2009]; root [Yang 2009]; seedling (the expression level of PbDHAR mRNA in Pinus bungeana seedlings do not show significant change under high temperature stress) [Yang 2009]; stem [Yang 2009]
Variants in Pinus bungeana: site-directed mutagenesis of the catalytic cysteine abolishes DHAR activity [Ding 2020]
Subunits in Pinus bungeana: monomer (native PAGE, MALDI-TOF/MS) [Yang 2009]; monomer (DHARs have a monomeric state that is unlike most GSTs. The enzyme consists of two domains. The N-terminal domain contains residues responsible for GSH binding (the G-site), which is structurally similar to, and has evolved from, the thioredoxin fold, whilst the C-terminal alpha-helical domain provides the majority of the binding site for the hydrophobic substrate (the H-site)) [Ding 2020]
Molecular weight in Pinus bungeana: 24260 Da (calculated from cDNA) [Yang 2009]; 29690 Da (molecular mass of the recombinant protein including a 6xHis tag determined by SDS-PAGE and MALDI-TOF/MS) [Yang 2009]
Thermal stability in Pinus bungeana: 55 °C (the recombinant PbDHAR is a thermostable enzyme, retaining 77% of its initial activity at 55°C) [Yang 2009]; 70 °C (at 70°C PbDHAR retains 46% of its initial activity) [Yang 2009]
Cloning in Pinus bungeana: recombinant protein is overexpressed in Escherichia coli [Yang 2009]
Purification in Pinus bungeana: using affinity chromatography [Yang 2009]
Names used in Pinus bungeana: dehydroascorbate reductase [Yang 2009, Ding 2020]; PbDHAR [Yang 2009]; DHA reductase [Ding 2020]; DHAR [Ding 2020]

Protein in Nilaparvata lugens: gsto1 (J9Q3Y4) [Saruta 2019]
Natural substrates and products in Nilaparvata lugens: 2 glutathione + dehydroascorbate -> glutathione disulfide + ascorbate [Saruta 2019]
Substrates and products in Nilaparvata lugens: enzyme nlGSTO shows broad substrate specificity as thiol transferase, see also EC 2.5.1.18 [Saruta 2019]
Inhibitors (-) in Nilaparvata lugens: diazinon (about 40% inhibition) [Saruta 2019]; permethrin (about 40% inhibition) [Saruta 2019]
KM in Nilaparvata lugens: the DHA reaction follows Michaelis-Menten kinetics [Saruta 2019]; 0.32 mM for dehydroascorbate (recombinant mutant L225A, pH 8.0, 30°C) [Saruta 2019]; 0.55 mM for dehydroascorbate (recombinant mutant F28A, pH 8.0, 30°C) [Saruta 2019]; 0.6 mM for dehydroascorbate (recombinant wild-type enzyme, pH 8.0, 30°C) [Saruta 2019]; 0.6 mM for dehydroascorbate (recombinant mutant R176A, pH 8.0, 30°C) [Saruta 2019]; 0.67 mM for dehydroascorbate (recombinant mutant P30A, pH 8.0, 30°C) [Saruta 2019]; 0.77 mM for dehydroascorbate (recombinant mutant C29A, pH 8.0, 30°C) [Saruta 2019]
kcat in Nilaparvata lugens: 0.029 s-1 for dehydroascorbate (recombinant mutant L225A, pH 8.0, 30°C) [Saruta 2019]; 0.033 s-1 for dehydroascorbate (recombinant mutant C29A, pH 8.0, 30°C) [Saruta 2019]; 0.035 s-1 for dehydroascorbate (recombinant mutant P30A, pH 8.0, 30°C) [Saruta 2019]; 0.04 s-1 for dehydroascorbate (recombinant mutant R176A, pH 8.0, 30°C) [Saruta 2019]; 0.074 s-1 for dehydroascorbate (recombinant mutant F28A, pH 8.0, 30°C) [Saruta 2019]; 0.21 s-1 for dehydroascorbate (recombinant wild-type enzyme, pH 8.0, 30°C) [Saruta 2019]
kcat/KM in Nilaparvata lugens: 0.043 mM-1 s-1 for dehydroascorbate (recombinant mutant C29A, pH 8.0, 30°C) [Saruta 2019]; 0.052 mM-1 s-1 for dehydroascorbate (recombinant mutant P30A, pH 8.0, 30°C) [Saruta 2019]; 0.067 mM-1 s-1 for dehydroascorbate (recombinant mutant R176A, pH 8.0, 30°C) [Saruta 2019]; 0.092 mM-1 s-1 for dehydroascorbate (recombinant mutant L225A, pH 8.0, 30°C) [Saruta 2019]; 0.135 mM-1 s-1 for dehydroascorbate (recombinant mutant F28A, pH 8.0, 30°C) [Saruta 2019]; 0.35 mM-1 s-1 for dehydroascorbate (recombinant wild-type enzyme, pH 8.0, 30°C) [Saruta 2019]
Specific activity in Nilaparvata lugens: 1.1 µmol/min/mg (purified recombinant wild-type enzyme, pH 8.0, 30°C) [Saruta 2019]
Function in Nilaparvata lugens: metabolism (nlGSTO exhibits DHA reductase and thiol transferase, which are responsible for antioxidant reactions. GSH is known to be a redox regulator. Thiol transferase is involved in GSH homeostasis, which is important for antioxidant defense. DHA reductase is responsible for maintaining the balance of ascorbate, which functions in scavenging reactive oxygen species) [Saruta 2019]; putative substrate-binding sites, including Phe28, Cys29, Phe30, Arg176, and Lue225, are important for glutathione transferase and dehydroascorbate reductase activities [Saruta 2019]; physiological function (the omega-class glutathione S-transferase (GST), nlGSTO, of the brown planthopper, Nilaparvata lugens, catalyzes the biotransformation of glutathione with 1-chloro-2,4-dinitrobenzene, a general substrate for GST, as well as with dehydroascorbate to synthesize ascorbate. As ascorbate is a reducing agent, nlGSTO may participate in antioxidant resistance) [Saruta 2019]
Variants in Nilaparvata lugens: C29A (site-directed mutagenesis, the mutant shows 8.1fold lower activity with dehydroascorbate compared to wild-type) [Saruta 2019]; F28A (site-directed mutagenesis, the mutant shows 2.6fold lower activity with dehydroascorbate compared to wild-type) [Saruta 2019]; F30L (site-directed mutagenesis, the mutant shows 6.8fold lower activity with dehydroascorbate compared to wild-type) [Saruta 2019]; L225A (site-directed mutagenesis, the mutant shows 3.8fold lower activity with dehydroascorbate compared to wild-type) [Saruta 2019]; R176A (site-directed mutagenesis, the mutant shows 3.6fold lower activity with dehydroascorbate compared to wild-type) [Saruta 2019]
pH optimum in Nilaparvata lugens: 8 [Saruta 2019]
Temperature optimum in Nilaparvata lugens: 30 °C (assay at) [Saruta 2019]
pH stability in Nilaparvata lugens: 7-8 (purified recombinant nlGSTO retains more than 75% of its original activity) [Saruta 2019]
Thermal stability in Nilaparvata lugens: 40 °C (purified recombinant enzyme, stable up to) [Saruta 2019]
Cloning in Nilaparvata lugens: gene gsto1, DNA and amino acid sequence determination and analysis, sequence comparisons and phylogenetic analysis and tree, recombinant overexpression of His-tagged wild-type and mutant enzymes in Escherichia coli strain BL21(DE3), subcloning in Escherichia coli strain DH5alpha [Saruta 2019]
Purification in Nilaparvata lugens: recombinant His-tagged wild-type and mutant enzymes from Escherichia coli strain BL21(DE3) by nickel affinity chromatography [Saruta 2019]
Names used in Nilaparvata lugens: dehydroascorbate reductase [Saruta 2019]; DHA reductase [Saruta 2019]; GSTO1 [Saruta 2019]; omega-class glutathione S-transferase [Saruta 2019]; nlGSTO [Saruta 2019]

Protein in Oryza sativa: studied in [Kato 1997, Amako 2006, Ushimaru 2006, Shin 2008, Kim 2013]
Natural substrates and products in Oryza sativa: glutathione + dehydroascorbate -> GSSG + ascorbate (the enzyme is critical for maintenance of an appropriate level of ascorbate in plant cells) [Kato 1997]
Substrates and products in Oryza sativa: GSH + dehydroascorbate -> GSSG + ascorbate [Kato 1997]; glutathione + dehydroascorbate -> GSSG + ascorbate [Amako 2006]; glutathione + dehydroascorbate -> glutathione disulfide + ascorbate [Shin 2008]
Activators (+) in Oryza sativa: 2-mercaptoethanol (5 mM, enhances the activity by 13%) [Kato 1997]
Inhibitors (-) in Oryza sativa: iodoacetic acid (0.1 mM, 48% loss of activity. 1.0 mM, 91% loss of activity) [Kato 1997]; Cyanate (500 mM, 15% inhibition) [Amako 2006]; iodoacetic acid (41% and 1% residual activity after treatment with 0.1 mM and 1 mM, respectively) [Amako 2006]; heat treatment at 80°C for 10 min inhibits the enzyme leading to 1% residual activity [Amako 2006]
KM in Oryza sativa: 0.35 mM for dehydroascorbate [Kato 1997]; 0.84 mM for GSH [Kato 1997]; 0.35 mM for dehydroascorbate (rice recombinant DHAR) [Amako 2006]; 1 mM for glutathione (rice recombinant DHAR) [Amako 2006]
Specific activity in Oryza sativa: 49.1 µmol/min/mg [Kato 1997]; 49.1 µmol/min/mg (rice cytosolic DHAR) [Amako 2006]; 350 µmol/min/mg (rice recombinant DHAR) [Amako 2006]
Function in Oryza sativa: physiological function (OsDHAR transformed Escherichia coli BL21 cells show significantly higher DHAR activity and a lower level of reactive oxygen species than the Escherichia coli cells transformed by an empty vector. The DHAR-overexpressing Escherichia coli strain is more tolerant to oxidant- and heavy metalmediated stress conditions than the control Escherichia coli strain, suggesting that the overexpressed rice DHAR gene effectively functions in a prokaryotic system and provides protection to various oxidative stresses) [Shin 2008]
Localisation in Oryza sativa: cytosol [Amako 2006]
Subunits in Oryza sativa: monomer (1 * 26000, SDS-PAGE) [Kato 1997]
Molecular weight in Oryza sativa: 26000 Da (1 * 26000, SDS-PAGE) [Kato 1997]; 27000 Da (gel filtration) [Kato 1997]; 26000 Da (theoretical molecular weight calculated from sequence of cDNA) [Amako 2006]; 27000 Da (Ni2+-chelating NTA affinity chromatography, doublet polypeptide) [Amako 2006]; 27000 Da (SDS-PAGE, doublet polypeptide) [Amako 2006]
pH optimum in Oryza sativa: 8.2 [Kato 1997, Amako 2006]; 7 (assay at) [Shin 2008]
pH range in Oryza sativa: 6-8 (the activity of the enzyme at pH 6 was only 20% of that at pH 8.0) [Amako 2006]
Temperature optimum in Oryza sativa: assay performed at room temperature [Shin 2008]
Thermal stability in Oryza sativa: 70 °C (10 min, 12% loss of activity) [Kato 1997]; 80 °C (10 min, 10% loss of activity) [Kato 1997]; 80 °C (heat treatment at 80°C for 10 min inhibits the enzyme leading to 1% residual activity) [Amako 2006]
Cloning in Oryza sativa: expressed in Escherichia coli [Amako 2006]; expressed in Arabidopsis thaliana [Ushimaru 2006]; overexpressed in Escherichia coli BL21 (DE3) strain using the pET-28a(+) expression vector [Shin 2008]
Purification in Oryza sativa: Ni2+-chealting NiNTA Superflow column chromatography [Amako 2006]
Application in Oryza sativa: agriculture (development of overexpressing rice plants under the regulation of a maize ubiquitin promoter. Enzyme overexpression in seven independent homologous transgenic plants, as compared to wild-type plants, increases photosynthetic capacity and antioxidant enzyme activities under paddy field conditions, which leads to an improved ascorbate pool and redox homeostasis. Overexpression significantly improves grain yield and biomass due to the increase of culm and root weights and enhance panicles and spikelet numbers) [Kim 2013]
Names used in Oryza sativa: dehydroascorbate reductase [Amako 2006]; DHAR [Amako 2006, Ushimaru 2006]; OsDHAR [Shin 2008]

Protein in Cenchrus americanus: studied in [Krishna Das 2016]; U5XYA0 (pearl millet) [Pandey 2014]; U5XYA0 (Pennisetum glaucum) [Ding 2020]
Reaction and mechanism in Cenchrus americanus: 2 glutathione + dehydroascorbate = glutathione disulfide + ascorbate (the reaction of DHAR proceeds by a bi-uni-uni-uniping-pong enzymatic mechanism. In step 1, the DHA molecule is bound to the catalytic cysteine residue of the reduced form of DHAR (DHAR-S-) and is reduced to ascorbate. This reduction involves nucleophilic attack by the catalytic cysteine residue and the formation of cysteine sulfenic acid (sulfenylated DHAR, DHAR-SOH). In step 2, the reactive sulfenic acid at the catalytic cysteine residue reacts with GSH bound at the G-site and generates the mixed disulfide (DHAR-S-SG). Subsequently, the second GSH molecule binds to the H-site and may be deprotonated to GS-. Then, the GSH bound with the catalytic cysteine residue is removed by the nucleophilic attack of GS- at the H-site. As a result, a catalytic cysteine residue is reduced and one molecule of glutathione disulfide (GSSG) is released (step 3). Unlike most other GSTs, DHARs have an active-site cysteine in place of serine, and rather than stabilizing the thiolate anion of GSH (GS-), this change confers the capacity for reversible disulfide bond formation with GSH as part of the catalytic mechanism) [Ding 2020]
Natural substrates and products in Cenchrus americanus: glutathione + dehydroascorbate -> glutathione disulfide + ascorbate [Krishna Das 2016, Pandey 2014]; 2 glutathione + dehydroascorbate -> glutathione disulfide + ascorbate [Ding 2020]
Substrates and products in Cenchrus americanus: while the reduction of dehydroascorbate (DHA) to ascorbate can occur chemically at significant rates, DHAR is able to accelerate the reaction, in both cases reduced glutathione (GSH) is used as the reductant [Ding 2020]
KM in Cenchrus americanus: 0.04167 mM for glutathione (at pH 7.0 and 40°C) [Pandey 2014]; 0.1334 mM for dehydroascorbate (at pH 7.0 and 40°C) [Pandey 2014]; 0.04 mM for glutathione (pH and temperature not specified in the publication, cytosolic isozyme) [Ding 2020]; 0.13 mM for dehydroascorbate (pH and temperature not specified in the publication, cytosolic isozyme) [Ding 2020]
Function in Cenchrus americanus: physiological function (the enzyme plays a protective role under oxidative and other abiotic stress conditions) [Pandey 2014]; evolution (DHA reductase (DHAR) belongs to the glutathione S-transferase (GST) superfamily. Unlike most other GSTs, DHARs have an active-site cysteine in place of serine, and rather than stabilizing the thiolate anion of GSH (GS-), this change confers the capacity for reversible disulfide bond formation with GSH as part of the catalytic mechanism) [Ding 2020]; malfunction (site-directed mutagenesis of the catalytic cysteine abolishes DHAR activity) [Ding 2020]; metabolism (the ascorbate-glutathione pathway is recognized to be a key player in H2O2 metabolism, in which reduced glutathione (GSH) regenerates ascorbate by reducing dehydroascorbate (DHA), either chemically or via DHA reductase (DHAR). Importance of DHAR in coupling the ascorbate and glutathione pools with H2O2 metabolism, together with its functions in plant defense, growth, and development. The ascorbate-glutathione (or Foyer-Halliwell-Asada) pathway plays a central role in H2O2 detoxification in plants and operates in the cytosol, chloroplasts, mitochondria and peroxisomes. Although GSH oxidation is potentially mediated by some glutathione-transferases (GSTs) and peroxiredoxins (PRXs), DHAR is identified as being a key player in ensuring GSH oxidation during oxidative stress) [Ding 2020]; three-dimensional structure analysis of isozyme PgDHAR1. DHARs have a monomeric state that is unlike most GSTs [Ding 2020]; physiological function (pivotal function of dehydroascorbate reductase in glutathione homeostasis in plants. DHAR is important in maintaining the ascorbate pool and its redox state. Although some GSTs and peroxiredoxins may contribute to GSH oxidation, analysis of Arabidopsis dhar mutants has identified the key role of DHAR in coupling H2O2 to GSH oxidation. The enzyme has important roles in ascorbate regeneration and in responses to environmental stress. The enzyme is important in coupling the ascorbate and glutathione pools with H2O2 metabolism) [Ding 2020]
Expression in Cenchrus americanus: down-regulated (the enzyme expression is down-regulated under salinity stress (250 mM NaCl)) [Pandey 2014]; up-regulated (the enzyme expression is up-regulated in response to high temperature (45°C)) [Pandey 2014]
Localisation in Cenchrus americanus: cytosol [Ding 2020]; isozymes can occur in chloroplast, mitochondrion, cytosol, and peroxisome. DHA generated in cellular compartments lacking DHAR may be transported to the cytosol for re-reduction through plasma membrane carriers [Ding 2020]
Source tissue in Cenchrus americanus: leaf [Pandey 2014]
Variants in Cenchrus americanus: site-directed mutagenesis of the catalytic cysteine abolishes DHAR activity [Ding 2020]
Subunits in Cenchrus americanus: x * 26000, SDS-PAGE [Pandey 2014]; x * 23400, calculated from amino acid sequence [Pandey 2014]; monomer (DHARs have a monomeric state that is unlike most GSTs. The enzyme consists of two domains. The N-terminal domain contains residues responsible for GSH binding (the G-site), which is structurally similar to, and has evolved from, the thioredoxin fold, whilst the C-terminal alpha-helical domain provides the majority of the binding site for the hydrophobic substrate (the H-site)) [Ding 2020]
pH optimum in Cenchrus americanus: 7 [Pandey 2014]
pH range in Cenchrus americanus: 6.5-8 (more than 50% activity between pH 6.5 and 8.0) [Pandey 2014]
Temperature optimum in Cenchrus americanus: 40 °C [Pandey 2014]
Temperature range in Cenchrus americanus: 30-50 °C (more than 80% activity between 30 and 50°C) [Pandey 2014]
pI in Cenchrus americanus: 6 (calculated from amino acid sequence) [Pandey 2014]
Crystal structure in Cenchrus americanus: in complex with acetate or glycerol [Krishna Das 2016]; isozyme PgDHAR1, X-ray diffraction structure determination and analysis [Ding 2020]
Cloning in Cenchrus americanus: expressed in Escherichia coli Rossetta pLysS cells [Pandey 2014]
Purification in Cenchrus americanus: Ni-NTA column chromatography [Pandey 2014]
Names used in Cenchrus americanus: dehydroascorbate reductase [Krishna Das 2016, Pandey 2014, Ding 2020]; DHAR [Krishna Das 2016, Pandey 2014, Ding 2020]; DHA reductase [Ding 2020]; PgDHAR1 [Ding 2020]

References:
[Kato 1997] Kato, Y.; Urano, J.i.; Maki, Y.; Ushimaru, T. Purification and characterization of dehydroascorbate reductase from rice (1997), Plant Cell Physiol., 38, 173-178.
[Amako 2006] Amako, K.; Ushimaru, T.; Ishikawa, A.; Ogishi, Y.; Kishimoto, R.; Goda, K. Heterologous expression of dehydroascorbate reductase from rice and its application to determination of dehydroascorbate concentrations (2006), J. Nutr. Sci. Vitaminol., 52, 89-95.
[Ushimaru 2006] Ushimaru, T.; Nakagawa, T.; Fujioka, Y.; Daicho, K.; Naito, M.; Yamauchi, Y.; Nonaka, H.; Amako, K.; Yamawaki, K.; Murata, N. Transgenic Arabidopsis plants expressing the rice dehydroascorbate reductase gene are resistant to salt stress (2006), J. Plant Physiol., 163, 1179-1184.
[Yang 2009] Yang, H.L.; Zhao, Y.R.; Wang, C.L.; Yang, Z.L.; Zeng, Q.Y.; Lu, H. Molecular characterization of a dehydroascorbate reductase from Pinus bungeana (2009), J. Integr. Plant Biol., 51, 993-1001.
[Shin 2008] Shin, S.Y.; Kim, I.S.; Kim, Y.H.; Park, H.M.; Lee, J.Y.; Kang, H.G.; Yoon, H.S. Scavenging reactive oxygen species by rice dehydroascorbate reductase alleviates oxidative stresses in Escherichia coli (2008), Mol. Cells, 26, 616-620.
[Kim 2013] Kim, Y.S.; Kim, I.S.; Bae, M.J.; Choe, Y.H.; Kim, Y.H.; Park, H.M.; Kang, H.G.; Yoon, H.S. Homologous expression of cytosolic dehydroascorbate reductase increases grain yield and biomass under paddy field conditions in transgenic rice (Oryza sativa L. japonica) (2013), Planta, 237, 1613-1625.
[Do 2014] Do, H.; Kim, I.S.; Kim, Y.S.; Shin, S.Y.; Kim, J.J.; Mok, J.E.; Park, S.I.; Wi, A.R.; Park, H.; Kim, H.W.; Yoon, H.S.; Lee, J.H. Crystallization and preliminary X-ray crystallographic studies of dehydroascorbate reductase (DHAR) from Oryza sativa L. japonica (2014), Acta Crystallogr. Sect. F, 70, 781-785 .
[Krishna Das 2016] Krishna Das, B.; Kumar, A.; Maindola, P.; Mahanty, S.; Jain, S.K.; Reddy, M.K.; Arockiasamy, A. Non-native ligands define the active site of Pennisetum glaucum (L.) R. Br dehydroascorbate reductase (2016), Biochem. Biophys. Res. Commun., 473, 1152-1157 .
[Kim 2014] Kim, Y.; Kim, I.; Shin, S.; Park, T.; Park, H.; Kim, Y.; Lee, G.; Kang, H.; Lee, S.; Yoon, H. Overexpression of dehydroascorbate reductase confers enhanced tolerance to salt stress in rice plants (Oryza sativa L. japonica) (2014), J. Agron. Crop Sci., 200, 444-456 .
[Pandey 2014] Pandey, P.; Achary, V.M.; Kalasamudramu, V.; Mahanty, S.; Reddy, G.M.; Reddy, M.K. Molecular and biochemical characterization of dehydroascorbate reductase from a stress adapted C4 plant, pearl millet [Pennisetum glaucum (L.) R. Br] (2014), Plant Cell Rep., 33, 435-445 .
[Liu 2016] Liu, F.; Guo, X.; Yao, Y.; Tang, W.; Zhang, W.; Cao, S.; Han, Y.; Liu, Y. Cloning and function characterization of two dehydroascorbate reductases from kiwifruit (Actinidia chinensis L.) (2016), Plant Mol. Biol. Rep., 34, 815-826 .
[Do 2016] Do, H.; Kim, I.S.; Jeon, B.W.; Lee, C.W.; Park, A.K.; Wi, A.R.; Shin, S.C.; Park, H.; Kim, Y.S.; Yoon, H.S.; Kim, H.W.; Lee, J.H. Structural understanding of the recycling of oxidized ascorbate by dehydroascorbate reductase (OsDHAR) from Oryza sativa L. japonica (2016), Sci. Rep., 6, 19498 .
[Choudhury 2021] Choudhury, S.; Moulick, D.; Mazumder, M. Secondary metabolites protect against metal and metalloid stress in rice an in silico investigation using dehydroascorbate reductase (2021), Acta Physiol. Plant., 43, 3 .
[Saruta 2019] Saruta, F.; Yamada, N.; Yamamoto, K. An omega-class glutathione S-transferase in the brown planthopper Nilaparvata lugens exhibits glutathione transferase and dehydroascorbate reductase activities (2019), Arch. Insect Biochem. Physiol., 102, e21599 .
[Ding 2020] Ding, H.; Wang, B.; Han, Y.; Li, S. The pivotal function of dehydroascorbate reductase in glutathione homeostasis in plants (2020), J. Exp. Bot., 71, 3405-3416 .